MYDGF (chromosome 19 open reading frame 10)
Signalling relations curated in SPIKE. Organism: Homo sapiens.

- Interacts with: LY6E (IP) [PMID 16713569]; EIF6 (Y2H) [PMID 17145710]; BAG6 (IP) [PMID 16169070, 16713569]; TRAF6 (Y2H) [PMID 17145710]; VHL (Y2H) [PMID 17145710]; UBQLN4 (IP) [PMID 16713569]